L-lysine biosynthesis via DAP pathway in Burkholderia cenocepacia (strain HI2424)

Class: Amino-acid biosynthesis

Sub-pathway: (S)-tetrahydrodipicolinate from L-aspartate
Step 4 of 4: 4-hydroxy-tetrahydrodipicolinate reductase, gene dapB (Bcen2424_0651), UniProt A0K4H7, EC 1.17.1.8
  (S)-2,3,4,5-tetrahydrodipicolinate + NAD(+) + H2O = (2S,4S)-4-hydroxy-2,3,4,5-tetrahydrodipicolinate + NADH + H(+) [RHEA:35323]
  (S)-2,3,4,5-tetrahydrodipicolinate + NADP(+) + H2O = (2S,4S)-4-hydroxy-2,3,4,5-tetrahydrodipicolinate + NADPH + H(+) [RHEA:35331]
  Location: Cytoplasm
  Evidence for the pathway: by sequence model

Sub-pathway: LL-2,6-diaminopimelate from (S)-tetrahydrodipicolinate (succinylase route)
Step 1 of 3: 2,3,4,5-tetrahydropyridine-2,6-dicarboxylate N-succinyltransferase, gene dapD (Bcen2424_2030), UniProt A0K8F4, EC 2.3.1.117
  (S)-2,3,4,5-tetrahydrodipicolinate + succinyl-CoA + H2O = (S)-2-succinylamino-6-oxoheptanedioate + CoA [RHEA:17325]
  Location: Cytoplasm
  Evidence for the pathway: by sequence model
Step 3 of 3: Succinyl-diaminopimelate desuccinylase, gene dapE (Bcen2424_2032), UniProt A0K8F6, EC 3.5.1.18
  N-succinyl-(2S,6S)-2,6-diaminopimelate + H2O = (2S,6S)-2,6-diaminopimelate + succinate [RHEA:22608]
  Cofactors: Zn(2+), Co(2+)
  Evidence for the pathway: by sequence model
